# Caspase 3
Class: enzyme
Family: C14: Caspase
Genes: human CASP3; mouse Casp3; rat Casp3

Ligands:
- PAC1 (activator, activation, non-selective; human; PMID 16936720)
- PETCM (activator, activation, non-selective; human; PMID 12522243)
- AZ10417808 (inhibitor, inhibition, selective; pKi 6.6; human; PMID 12490620)
- Ac-DEVD-CHO (inhibitor, inhibition; pIC50 9.8; human; PMID 20541849)
- M826 (inhibitor, inhibition; pKi 8.3; human; PMID 15686936)
- Z-DEVD-FMK (inhibitor, inhibition, selective; human; PMID 9774422)
- Z-DQMD-FMK (inhibitor, inhibition, selective; human; PMID 11301346)
- compound 4 [PMID: 12408711] (inhibitor, inhibition; pKi 7.3; human; PMID 12408711)